8-Methylthiooctanaldoxime (cpd17440) in ModelSEED biochemistry

formula C9H19NOS, charge 0; SMILES CSCCCCCCC/C=N/O; InChIKey XKNUDVRSFJJTNT-CSKARUKUSA-N

Synonyms: (1E)-8-(methylsulfanyl)octanal oxime; (1E)-8-(methylthio)octanal oxime; (1E)-8-methylsulfanyloctanaldoxime; (1E)-8-methylthiooctanaldoxime; (E)-8-(methylsulfanyl)octanal oxime; (E)-8-(methylthio)octanal oxime; (E)-8-methylsulfanyloctanaldoxime; (E)-8-methylthiooctanaldoxime

KEGG C17251; MetaCyc CPDQT-350; ChEBI 134684

Formed in:
- 2 NADPH + 2 O2 + 2 H+ + Pentahomomethionine => 3 H2O + 2 NADP + CO2 + 8-Methylthiooctanaldoxime (rxn14237, EC 1.14.13.-)
- NADPH + H+ + 8-methylthiooctanonitrile oxide => H2O + NADP + 8-Methylthiooctanaldoxime (rxn21804)
- H+ + N,N-dihydroxypentahomomethionine => H2O + CO2 + 8-Methylthiooctanaldoxime (rxn23307, EC 1.14.13.-)
- 2 O2 + Pentahomomethionine + 2 Reduced flavin <=> 3 H2O + CO2 + 2 H+ + 2 Flavin + 8-Methylthiooctanaldoxime (rxn48259)
- 2 O2 + Pentahomomethionine + 2 reduced [NADPH--hemoprotein reductase] <=> 3 H2O + CO2 + 2 H+ + 8-Methylthiooctanaldoxime + 2 oxidized [NADPH--hemoprotein reductase] (rxn50167)
Consumed in:
- NADPH + O2 + H+ + L-Cysteine + 8-Methylthiooctanaldoxime => 2 H2O + NADP + S-8-methylthiooctylhydroximoyl-L-cysteine (rxn27039)
- O2 + GSH + 8-Methylthiooctanaldoxime + Reduced flavin <=> 2 H2O + H+ + Flavin + 8-methylthiooctylhydroximoyl-glutathione (rxn44451)
- O2 + 8-Methylthiooctanaldoxime + Reduced flavin <=> H2O + H+ + Flavin + 8-methylthiooctanonitrile oxide (rxn46836)